Data on one enzyme class from the literature (BRENDA)
Reaction: trans-Cyclohexane-1,2-diol + NAD+ = 2-Hydroxycyclohexan-1-one + NADH + H+

Davey, J.F.; Trudgill, P.W. The metabolism of trans-cyclohexan-1,2-diol by an Acinetobacter species (1977), Eur. J. Biochem., 74, 115-127.
Organisms: Acinetobacter sp., Acinetobacter sp. TD63
Natural substrates and products: trans-cyclohexane-1,2-diol + NAD+ <=> 2-hydroxycyclohexan-1-one + NADH (metabolic pathway of trans-cyclohexan-1,2-diol to adipate) [Acinetobacter sp.]
Cofactors: NAD+ [Acinetobacter sp.]
Specific activity: 0.85 µmol/min/mg (cell extracts, grown on trans-cyclohexan-1,2-diol) [Acinetobacter sp.]; 26.5 µmol/min/mg (partially purified) [Acinetobacter sp.]
Source tissue: culture condition:cyclohexan-1,2-diol grown cell (induction of enzyme formation by trans-cyclohexan-1,2-diol containing medium) [Acinetobacter sp.]
pH optimum: 7 (reduction of 2-hydroxycyclohexan-1-one) [Acinetobacter sp.]; 9.5-10 (oxidation of trans-cyclohexane-1,2-diol) [Acinetobacter sp.]
Purification: partial [Acinetobacter sp.]

Li, A.; Ilie, A.; Sun, Z.; Lonsdale, R.; Xu, J.; Reetz, M. Whole-cell-catalyzed multiple regio- and stereoselective functionalizations in cascade reactions enabled by directed evolution (2016), Angew. Chem. Int. Ed. Engl., 55, 12026-12029.
Organisms: Priestia megaterium
Natural substrates and products: trans-cyclohexane-1,2-diol + NAD+ -> 2-hydroxycyclohexan-1-one + NADH + H+
Cofactors: NAD+
Variants: L181F (random mutagenesis, A site mutant); L181F/I263N (random mutagenesis, A site mutant); whole-cell-catalyzed multiple regio- and stereoselective functionalizations in cascade reactions enabled by directed evolution: in Escherichia coli, expression of the recombinant enzyme leads to four different mutant whole cells, each leading to one of the three possible stereoisomeric forms of 1,2-cyclohexanediol, namely (R,R)-5, (S,S)-5, (S,R)-5 (meso), or (R,S)-5 (also meso), in a multi-step sequence, overview. Starting from the achiral substrates cyclohexane, cyclohexanol, or cyclohexanone, cyclohexane-1,2-diols as functionalized products are shown to be accessible in three different stereoisomeric forms; V78I/A82F/A328F/T438I (random mutagenesis, B site mutant); V78I/A82I/A328N (random mutagenesis, B site mutant)
Cloning: functional recombinant expression in Escherichia coli

Enzyme: EC 1.1.1.174: cyclohexane-1,2-diol dehydrogenase.
Class: Oxidoreductases > Acting on the CH-OH group of donors > With NAD+ or NADP+ as acceptor
KEGG pathways: Microbial metabolism in diverse environments